alpha-linolenoyl-CoA (Homo sapiens): relations recorded in Recon X
The pairs below are inferred automatically from reactions and complexes. Any citations are for those, not for the pair itself.

alpha-linolenoyl-CoA is produced from Alpha-Linolenyl carnitine; alpha-linolenate [PMID 9784915, 10479480, 15292367]; coenzyme A(4-) [PMID 7061494, 9784915, 10479480, 15292367].
alpha-linolenoyl-CoA is used to produce (6Z,9Z,12Z,15Z)-octadecatetraenoyl-CoA [PMID 1346092, 8386433, 11988075, 12562861, 12713571, 19056654]; ATP(4-) [PMID 9784915, 10479480, 15292367]; Alpha-Linolenyl carnitine; acetyl-CoA(4-) [PMID 20195903, 20490924]; alpha-linolenate [PMID 9784915, 10479480, 15292367]; coenzyme A(4-) [PMID 9784915, 10479480, 15292367]; octanoyl-CoA(4-).
alpha-linolenoyl-CoA reacts with (R)-carnitine; Diphosphate [PMID 9784915, 10479480, 15292367]; FAD [PMID 20195903, 20490924]; adenosine 5'-monophosphate [PMID 9784915, 10479480, 15292367]; coenzyme A(4-) [PMID 20195903, 20490924].